Aldh3b2 (Aldehyde dehydrogenase family 3 member B2, E9Q3E1), Mus musculus

Lipid metabolism enzyme curated in SwissLipids (SLP:000001743). Curated reactions: 2.

1. H2O + hexadecanal + NAD+ => 2 H+ + hexadecanoate + NADH (RHEA:33741)
2. H2O + NAD+ + octanal => 2 H+ + NADH + octanoate (RHEA:44101)